16S rRNA (guanine1207-N2)-methyltransferase
KEGG ortholog K00564
Symbol: rsmC
EC: 2.1.1.172

Reactions catalysed:
* S-Adenosyl-L-methionine + rRNA <=> S-Adenosyl-L-homocysteine + rRNA containing N2-methylguanine (R07234)

Functional classification:
* KEGG Orthology (KO) > Brite Hierarchies > Protein families: genetic information processing > Ribosome biogenesis
* Enzymes > 2. Transferases > 2.1  Transferring one-carbon groups > 2.1.1  Methyltransferases > 2.1.1.172  16S rRNA (guanine1207-N2)-methyltransferase
* Ribosome biogenesis > Prokaryotic type > rRNA modification factors > 16S rRNA modification factors

Genes in model organisms:
* Escherichia coli K-12 MG1655: rsmC
* Bacillus subtilis subsp. subtilis 168: ybxB
* Pseudomonas aeruginosa PAO1: PA4627

Cross-references:
* COG: COG2813
* GO: 0052914

References:
* Tscherne JS et al. Purification, cloning, and characterization of the 16 S RNA m2G1207 methyltransferase from Escherichia coli. J Biol Chem 274:924-9 (1999) PMID:9873033
* Sergiev PV et al. Ribosomal RNA guanine-(N2)-methyltransferases and their targets. Nucleic Acids Res 35:2295-301 (2007) doi:10.1093/nar/gkm104
